BLOC1S1: innate immunity interactions
Curated in InnateDB. Organism: Homo sapiens.

APP interacts with BLOC1S1 (physical association). protein array, PMID 21832049